Caption: Patient recruitment pathway. CES: cardioembolic stroke, PAF: paroxysmal atrial fibrillation, perAF: permanent atrial fibrillation
Paper: Deep phenotyping of left atrial characteristics: sphericity and stiffness stratify patients with atrial fibrillation and cardioembolic stroke. Amy Clark, et al. Int J Cardiovasc Imaging. 2025 Sep 18;41(11). PMC12628483, F1
Pathway figure: Patient recruitment pathway
